L-asparagine degradation II

Source: MetaCyc pathway diagram

Identifier: PWY-4002

Processes:
1. a 2-oxo carboxylate + asn => 2-oxosuccinamate + a proteinogenic amino acid
   catalysed by: asparagine aminotransferase (needs or is activated by PLP) (inhibited by ser, carboxymethoxylamine)
2. 2-oxosuccinamate + A(H2) => A + 2-hydroxysuccinamate
3. 2-oxosuccinamate + H2O => ammonium + oxaloacetate
   catalysed by: 2-oxosuccinamate deamidase
